Relations of Homo sapiens CDC20B in Comparative Toxicogenomics Database, through Pathway Commons
This database curates links between chemicals and genes. Its gene-to-gene pairs are inferred by rule, often only because both genes are linked to the same chemical, so the cited papers may not show a direct effect.

CDC20B has its expression controlled by PIK3CA [PMID 20453058].
CDC20B is affected by (+)-catechin [PMID 24763279]; 17beta-estradiol [PMID 20106945]; 2,3,7,8-tetrachlorodibenzodioxine [PMID 26159488]; 3,3',5,5'-tetrabromobisphenol A [PMID 36126549]; N(alpha)-methyl-L-tryptophan [PMID 31054353]; O-methyleugenol [PMID 32234424]; Rosiglitazone [PMID 25572481]; S-(1,2-dichlorovinyl)-L-cysteine [PMID 35811015]; aflatoxin B1 [PMID 27153756]; benzo[a]pyrene [PMID 27901495, 32234424]; bis(2-ethylhexyl) phthalate [PMID 31163220]; bisphenol A [PMID 31601247, 36126549]; butane-2,3-dione [PMID 30710127]; cadmium atom [PMID 35301059]; cyclosporin A [PMID 20106945]; endosulfan [PMID 26159488]; lead(0) [PMID 19921347]; lipopolysaccharide [PMID 35811015]; methylmercury chloride [PMID 34089799]; paracetamol [PMID 29067470]; pentane-2,3-dione [PMID 30710127]; perfluorononanoic acid [PMID 32588087]; perfluorooctane-1-sulfonic acid [PMID 32588087]; sodium arsenite [PMID 29301061]; thimerosal [PMID 27188386].
CDC20B is affected by triclosan [PMID 30510588]; troglitazone [PMID 25572481]; vorinostat [PMID 27188386].